CPD-17743 (cpd36431) in ModelSEED biochemistry

formula C46H81N7O14PR2S, charge 1; SMILES *[NH2+][C@@H](COP(=O)([O-])OCC(C)(C)[C@@H](O)C(=O)NCCC(=O)NCCSC(=O)[C@@H]1C[C@@H](O)CN1C(=O)[C@@H](NC(=O)C(CCC[NH3+])NC(=O)CCCCCCC/C=C\C/C=C\CCCCC)[C@@H](C)O)C(*)=O

Synonyms: a lineolate-L-ornithine-L-threonine-trans-hydroxy-L-prolyl-ACP; a lineolate-L-ornithine-L-threonine-trans-hydroxy-L-prolyl-[acp]

MetaCyc CPD-17743

Formed in:
- ATP + trans-4-Hydroxy-L-proline + CPD-17741 <=> ADP + Phosphate + H+ + CPD-17743 (rxn43015)
Consumed in:
- ATP + 3-hydroxy-L-homotyrosine + CPD-17743 <=> ADP + Phosphate + H+ + CPD-17744 (rxn41539)